Data on one enzyme class from the literature (BRENDA) (part 4 of 5)
Reaction: Octane + reduced rubredoxin + O2 + 2 H+ = 1-Octanol + oxidized rubredoxin + H2O
Substrates and products in Pseudomonas citronellolis: dicyclopropylketone + NAD(P)H + H+ + O2 -> ? + NAD(P)+ + H2O [Bravo 2015]; methyl tert-butyl ether + NAD(P)H + H+ + O2 -> tert-butyl-alcohol + NAD(P)+ + H2O + methanol [Bravo 2015]
Expression in Pseudomonas citronellolis: no decrease in AlkB expression in presence of citrate [Bravo 2015]; up-regulated (expression in the presence of n-alkanes) [Bravo 2015]
Subunits in Pseudomonas citronellolis: x * 42000, SDS-PAGE [Bravo 2015]
Cloning in Pseudomonas citronellolis: expression in Escherichia coli [Bravo 2015]
Natural substrates and products in Anoxybacteroides rupiense: n-hexadecane + 2 reduced rubredoxin + O2 + 2 H+ -> 1-hexadecanol + 2 oxidized rubredoxin + H2O [Yusoff 2020]
Cofactors in Anoxybacteroides rupiense: reaction is initiated by NADH [Yusoff 2020]; rubredoxin [Yusoff 2020]
Function in Anoxybacteroides rupiense: evolution (screening of thermophilic alkane hydroxylase producers is done on the east coast and the central region of peninsular Malaysia. The best three alkane hydroxylase producers are Geobacillus sp. strain D4, Geobacillus sp. strain D7, and Anoxybacillus geothermalis strain D9, morphological and biochemical identification, overview) [Yusoff 2020]; physiological function (Anoxybacillus geothermalis strain D9 is an alkane degrader with 13.1% biodegradation efficiency (BE%). It is involved in crude oil biodegradation. GC analysis shows n-alkane as the major component of crude oil with 87.2% followed by 6.3% of branched alkane, 1.8% of aromatic compounds, 1.3 % of alkene, and 3.4% of trace compounds which include cyclo-alkane, resins, organosulfur, ester, organochlorine, carboxylic acids, organosilicon, and alcohol. The strain D9 is able to remove n-decane (C10) completely while a moderate breakdown of n-undecane (C11) is observed with 51% for D9. Degradation of n-tricosane (C23) and n-hexacosane (C26) is recorded to be more than 14% by the isolate. The isolate prefers to degrade shorter to medium-chain alkane where the degradation percentage for C15 to C17 is observed between 10.9% and 21.6%. In addition, C18 and above shows less than 10% of degradation. The isolate is able to oxidize branched alkane molecules with degradation of 3-ethylhexane (C8) and 46% to 80% degradation of 2,6,10-trimethyldodecane (C15) and 2-methyl-6-propyldodecane (C18). Longer branched alkane from C18 to C20 is being degraded at a slower rate with an average degradation percentage of 19%. A small portion of saturated cyclo-alkane molecules such as 1-nonylcycloheptane (C16) is also degraded with 25.2% for strain D9, which can also degrade cyclotetracosane (C24) and 1,1,3,6-tetramethyl-2-(3,6,10,13,14-pentamethyl-3-ethyl-pentadecyl) cyclohexane (C32) with an average of 13.6% removal. Detailed overview over the degradation activity of strain D9) [Yusoff 2020]
pH optimum in Anoxybacteroides rupiense: 8 (assay at) [Yusoff 2020]
Temperature optimum in Anoxybacteroides rupiense: 50 °C (assay at) [Yusoff 2020]
Natural substrates and products in Geobacillus sp. D4: n-hexadecane + 2 reduced rubredoxin + O2 + 2 H+ -> 1-hexadecanol + 2 oxidized rubredoxin + H2O [Yusoff 2020]
Cofactors in Geobacillus sp. D4: reaction is initiated by NADH [Yusoff 2020]; rubredoxin [Yusoff 2020]
Function in Geobacillus sp. D4: evolution (screening of thermophilic alkane hydroxylase producers is done on the east coast and the central region of peninsular Malaysia. The best three alkane hydroxylase producers are Geobacillus sp. strain D4, Geobacillus sp. strain D7, and Anoxybacillus geothermalis strain D9, morphological and biochemical identification, overview) [Yusoff 2020]; physiological function (Geobacillus sp. strain D4 is an alkane degrader with 12.1% biodegradation efficiency (BE%). It is involved in crude oil biodegradation. GC analysis shows n-alkane as the major component of crude oil with 87.2% followed by 6.3% of branched alkane, 1.8% of aromatic compounds, 1.3 % of alkene, and 3.4% of trace compounds which include cyclo-alkane, resins, organosulfur, ester, organochlorine, carboxylic acids, organosilicon, and alcohol. The strain D4 is able to remove n-decane (C10) completely while a moderate breakdown of n-undecane (C11) is observed with 40.8% for D4. Degradation of n-tricosane (C23) and n-hexacosane (C26) is recorded to be more than 14% by the isolate. The isolate prefers to degrade shorter to medium-chain alkane where the degradation percentage for C15 to C17 is observed between 10.9% and 21.6%. In addition, C18 and above shows less than 10% of degradation. The isolate is able to oxidize branched alkane molecules with degradation of 3-ethylhexane (C8) and 46% to 80% degradation of 2,6,10-trimethyldodecane (C15) and 2-methyl-6-propyldodecane (C18). Longer branched alkane from C18 to C20 is being degraded at a slower rate with an average degradation percentage of 19%. A small portion of saturated cyclo-alkane molecules such as 1-nonylcycloheptane (C16) is also degraded with 21% for D4. Detailed overview over the degradation activity of strain D4) [Yusoff 2020]
pH optimum in Geobacillus sp. D4: 8 (assay at) [Yusoff 2020]
Temperature optimum in Geobacillus sp. D4: 50 °C (assay at) [Yusoff 2020]
Natural substrates and products in Geobacillus sp. D7: n-hexadecane + 2 reduced rubredoxin + O2 + 2 H+ -> 1-hexadecanol + 2 oxidized rubredoxin + H2O [Yusoff 2020]
Cofactors in Geobacillus sp. D7: reaction is initiated by NADH [Yusoff 2020]; rubredoxin [Yusoff 2020]
Function in Geobacillus sp. D7: evolution (screening of thermophilic alkane hydroxylase producers is done on the east coast and the central region of peninsular Malaysia. The best three alkane hydroxylase producers are Geobacillus sp. strain D4, Geobacillus sp. strain D7, and Anoxybacillus geothermalis strain D9, morphological and biochemical identification, overview) [Yusoff 2020]; physiological function (Geobacillus sp. strain D7 is an alkane degrader with 17.3% biodegradation efficiency (BE%). It is involved in crude oil biodegradation. GC analysis shows n-alkane as the major component of crude oil with 87.2% followed by 6.3% of branched alkane, 1.8% of aromatic compounds, 1.3 % of alkene, and 3.4% of trace compounds which include cyclo-alkane, resins, organosulfur, ester, organochlorine, carboxylic acids, organosilicon, and alcohol. The strain D7 is able to remove n-decane (C10) completely while a moderate breakdown of n-undecane (C11) is observed with 42.4% for D7. Degradation of n-tricosane (C23) and n-hexacosane (C26) is recorded to be more than 14% by the isolate. The isolate prefers to degrade shorter to medium-chain alkane where the degradation percentage for C15 to C17 is observed between 10.9% and 21.6%. In addition, C18 and above shows less than 10% of degradation. The isolate is able to oxidize branched alkane molecules with degradation of 3-ethylhexane (C8) and 46% to 80% degradation of 2,6,10-trimethyldodecane (C15) and 2-methyl-6-propyldodecane (C18). Longer branched alkane from C18 to C20 is being degraded at a slower rate with an average degradation percentage of 19%. A small portion of saturated cyclo-alkane molecules such as 1-nonylcycloheptane (C16) is also degraded with 37.5% D7, 100% degradation of 3-ethylhexane (C8) for strain D7, which can also degrade cyclotetracosane (C24) and 1,1,3,6-tetramethyl-2-(3,6,10,13,14-pentamethyl-3-ethyl-pentadecyl) cyclohexane (C32) with an average of 13.6% removal. Detailed overview over the degradation activity of strain D7) [Yusoff 2020]
pH optimum in Geobacillus sp. D7: 8 (assay at) [Yusoff 2020]
Temperature optimum in Geobacillus sp. D7: 50 °C (assay at) [Yusoff 2020]
Substrates and products in Canis lupus familiaris: arachidonic acid + NADPH + H+ + O2 -> 20-hydroxyeicosatetraenoic acid + NADP+ + H2O [Nithipatikom 2006]
Cofactors in Canis lupus familiaris: NADPH [Nithipatikom 2006]
Inhibitors (-) in Canis lupus familiaris: N-methylsulfonyl-12,12-dibromododec-11-enamide (0.4 mg/kg, significant inhibition) [Nithipatikom 2006]
Source tissue in Canis lupus familiaris: heart [Nithipatikom 2006]; myocardium [Nithipatikom 2006]
Natural substrates and products in Rhodococcus sp.: n-alkane + NAD(P)H + H+ + O2 -> n-alkanol + NAD(P)+ + H2O [Whyte 2002]
Cofactors in Rhodococcus sp.: NAD(P)H [Whyte 2002]
Cloning in Rhodococcus sp.: alkB genes expressed in Escherichia coli und Pseudomonas fluorescence [Whyte 2002]
Application in Rhodococcus sp.: analysis (a certain type of alkB gene is present in almost everymember of the genus Rhodococcus. The alkB gene type may be applicable for differentiating closely related Rhodococcus species, properly assigning environmental isolates to existing Rhodococcus species, and assessing whether a new Rhodococcus isolate represents a novel species of the genus) [Tancsics 2015]
Natural substrates and products in Candida maltosa EH15: n-alkane + NAD(P)H + H+ + O2 -> n-alkanol + NAD(P)+ + H2O [Scheller 1996]
Substrates and products in Candida maltosa EH15: fatty acid + NAD(P)H + H+ + O2 -> omega-hydroxy fatty acid + NAD(P)+ + H2O (protein from CYP52A3 has a higher affinity for fatty acids than for alkanes) [Scheller 1996]; lauric acid + NAD(P)H + H+ + O2 -> 12-hydroxydodecanoic acid + NAD(P)+ + H2O [Scheller 1996]; n-alkane + NAD(P)H + H+ + O2 -> n-alkanol + NAD(P)+ + H2O (protein from CYP52A3 has a higher affinity for alkanes than for fatty acids) [Scheller 1996]; palmitic acid + NAD(P)H + H+ + O2 -> 16-hydroxyhexadecanoic acid + NAD(P)+ + H2O [Scheller 1996]
Natural substrates and products in Fusarium oxysporum MT-811: n-alkane + NAD(P)H + H+ + O2 -> n-alkanol + NAD(P)+ + H2O [Nakayama 1996]
Substrates and products in Fusarium oxysporum MT-811: (n-1)-alkanoate + NADPH + H+ + O2 -> (omega-1)-hydroxy-n-alkanoate + NADP+ + H2O [Nakayama 1996]; fatty acid + NAD(P)H + H+ + O2 -> omega-hydroxy fatty acid + NAD(P)+ + H2O [Nakayama 1996]; lauric acid + NAD(P)H + H+ + O2 -> 12-hydroxydodecanoic acid + NAD(P)+ + H2O [Nakayama 1996]; palmitic acid + NAD(P)H + H+ + O2 -> 16-hydroxyhexadecanoic acid + NAD(P)+ + H2O [Nakayama 1996]
Natural substrates and products in Gordonia sp. TF6: n-alkane + NAD(P)H + H+ + O2 -> n-alkanol + NAD(P)+ + H2O [Fujii 2004]
Substrates and products in Gordonia sp. TF6: cycloheptane + NAD(P)H + H+ + O2 -> cycloheptanol + NAD(P)+ + H2O [Fujii 2004]; cyclohexane + NAD(P)H + H+ + O2 -> cyclohexanol + NAD(P)+ + H2O [Fujii 2004]; cyclooctane + NAD(P)H + H+ + O2 -> cyclooctanol + NAD(P)+ + H2O (poor substrate) [Fujii 2004]; n-alkane + NAD(P)H + H+ + O2 -> n-alkanol + NAD(P)+ + H2O (acts on C5-C13 alkanes, highest activity with n-hexane) [Fujii 2004]
Substrates and products in Geobacillus thermoleovorans: n-alkane + NAD(P)H + H+ + O2 -> n-alkanol + NAD(P)+ + H2O [Meintanis 2006]; n-hexadecane + NADPH + H+ + O2 -> n-hexadecanol + NADP+ + H2O [Marchant 2006]
Cofactors in Geobacillus thermoleovorans: NADPH [Marchant 2006]
Substrates and products in Sphingomonas sp. PAMC 26605: dodecane strongly binds to Cyp153D17 with similar Kd values as C10-C12 fatty acids [Lee 2016]
Cofactors in Sphingomonas sp. PAMC 26605: heme (dodecane, capric acid, and lauric acid binding to CYP153D17 induces a 90% shift in the heme spin state from low-spin (Soret maximum at 420 nm) to high-spin (Soret maximum at 390 nm), whereas decane and myristic acid induces a 80% shift in the same heme spin state) [Lee 2016]
Subunits in Sphingomonas sp. PAMC 26605: x * 48000. SDS-PAGE [Lee 2016]
Crystal structure in Sphingomonas sp. PAMC 26605: to 3.1 A resolution, the alkane-like substrate is in the hydrophobic pocket containing residues Thr74, Met90, Ala175, Ile240, Leu241, Val244, Leu292, Met295, and Phe393. Conformational changes in the beta1-beta2, alpha3-alpha4 and alpha6-alpha7 connecting loop are important for incorporating the long hydrophobic substrate [Lee 2016]
Substrates and products in Pseudomonas fluorescens: substrates of one isoform are alkanes of chain length C12 to C16, the second isoform hydroxylates octadecan or eicosan [Smits 2002]
Localisation in Pseudomonas fluorescens: membrane (integral membrane protein with six membrane-spanning segments) [Smits 2002]
Variants in Pseudomonas fluorescens: enzyme knockout mutant, no growth on alkanes of C12 to C16, but able to grow on octadecan and eicosan [Smits 2002]
Substrates and products in Candida tropicalis / Nicotiana tabacum / Pseudomonas sp. / Zea mays: fatty acid + NAD(P)H + H+ + O2 -> omega-hydroxy fatty acid + NAD(P)+ + H2O [Coon 2005]
Cofactors in Candida tropicalis / Nicotiana tabacum / Pseudomonas sp. / Zea mays: NAD(P)H [Coon 2005]
Metals and ions in Candida tropicalis / Nicotiana tabacum / Pseudomonas sp. / Zea mays: Fe2+ (non-heme iron enzyme) [Coon 2005]
Natural substrates and products in Amorphotheca resinae: n-alkane + NAD(P)H + H+ + O2 -> n-alkanol + NAD(P)+ + H2O [Goswami 1999]
Cofactors in Amorphotheca resinae: NADH [Goswami 1999]
Localisation in Amorphotheca resinae: cytoplasm [Goswami 1999]
Substrates and products in Prauserella rugosa: substrates are alkanes of chain length C10 to C16 [Smits 2002]
Localisation in Prauserella rugosa: membrane (integral membrane protein with six membrane-spanning segments) [Smits 2002]
Cloning in Acinetobacter sp.: expressed in Pseudomonas putida strain GPo12 [van Beilen 2006]
Cloning in Gordonia rubripertincta: expressed in Pseudomonas putida strain GPo12 [van Beilen 2006]
Cloning in Mycobacterium paraffinicum: expressed in Pseudomonas putida strain GPo12 [van Beilen 2006]
Cloning in Mycobacteroides abscessus: expressed in Pseudomonas putida strain GPo12 [van Beilen 2006]
Cloning in Mycolicibacterium peregrinum: expressed in Pseudomonas putida strain GPo12 [van Beilen 2006]
Cloning in Mycolicibacterium rhodesiae: expressed in Pseudomonas putida strain GPo12 [van Beilen 2006]
Cloning in Mycolicibacterium septicum: expressed in Pseudomonas putida strain GPo12 [van Beilen 2006]
Cloning in Oleomonas sagaranensis: expressed in Pseudomonas putida strain GPo12 [van Beilen 2006]
Cloning in Rhodococcus erythropolis: expressed in Pseudomonas putida strain GPo12 [van Beilen 2006]
Cloning in Sphingopyxis macrogoltabida: expressed in Pseudomonas putida strain GPo12 [van Beilen 2006]
Substrates and products in Acinetobacter venetianus: n-alkane + NAD(P)H + H+ + O2 -> n-alkanol + NAD(P)+ + H2O [Throne-Holst 2006]
Cofactors in Acinetobacter venetianus: NAD(P)H [Throne-Holst 2006]
Substrates and products in Methylococcus capsulatus: methane + NADPH + H+ + O2 -> methanol + NADP+ + H2O [van Beilen 2005b]
Cofactors in Methylococcus capsulatus: NADPH [van Beilen 2005b]
Substrates and products in Methylosinus trichosporium: methane + NADPH + H+ + O2 -> methanol + NADP+ + H2O [van Beilen 2005b]
Cofactors in Methylosinus trichosporium: NADPH [van Beilen 2005b]
Substrates and products in Rhodococcus opacus: n-dodecane + 2 reduced rubredoxin + O2 + 2 H+ -> 1-dodecanol + 2 oxidized rubredoxin + H2O [Zampolli 2014]
Function in Rhodococcus opacus: physiological function (degradation of n-alkanes in Rhodococcus opacus R7 with consumption rates of 88% for n-dodecane, 69% for n-hexadecane, 51% for n-eicosane and 78% for n-tetracosane. Expression of the AlkB gene in Rhodococcus erythropolis leads to increased biodegradation of n-dodecane) [Zampolli 2014]
Substrates and products in Pseudomonas putida GPo1: n-butane + reduced rubredoxin + O2 -> 1-butanol + oxidized rubredoxin + H2O [Tsai 2017]; n-octane + reduced rubredoxin + O2 -> n-octanol + oxidized rubredoxin + H2O [Tsai 2017]; n-propane + reduced rubredoxin + O2 -> 1-propanol + oxidized rubredoxin + H2O [Tsai 2017]
Substrates and products in Alcanivorax borkumensis ATCC 700651 / Alcanivorax borkumensis DSM 11573 / Alcanivorax borkumensis NCIMB 13689 / Alcanivorax borkumensis SK2: remediation by the enzyme of petroleum hydrocarbons, hexane, hexadecane and motor oil as model substrates. Hexane can be degraded by the alkane hydroxylase AlkB1, hexadecane can be degraded by the alkane hydroxylase AlkB2 and the motor oil can be degraded by both AlkB1 and AlkB2, since it contains a mixture of C10-C50 other than monoaromatic and polyaromatic hydrocarbons [Kadri 2018]; n-hexadecane + 2 reduced rubredoxin + O2 + 2 H+ -> 1-hexadecanol + 2 oxidized rubredoxin + H2O (during 10 days of incubation, 86.6% of HXD is degraded by strain RFC-1 at 75°C) [Kadri 2018]; n-hexane + 2 reduced rubredoxin + O2 + 2 H+ -> 1-hexanol + 2 oxidized rubredoxin + H2O (during 10 days of incubation, 56% of HXD is degraded by strain RFC-1 at 75°C) [Kadri 2018]
Natural substrates and products in Corynebacterium sp. 7E1C: n-alkane + NAD(P)H + H+ + O2 -> n-alkanol + NAD(P)+ + H2O [Cardini 1970]
Substrates and products in Corynebacterium sp. 7E1C: n-octane + NADH + H+ + O2 -> n-octanol + NAD+ + H2O (cytochrome P450 is electron carrier) [Cardini 1970]
Natural substrates and products in Pseudomonas aeruginosa S7B1: n-alkane + NAD(P)H + H+ + O2 -> n-alkanol + NAD(P)+ + H2O [Matsuyama 1981]
Substrates and products in Pseudomonas aeruginosa S7B1: n-hexadecane + NADPH + H+ + O2 -> n-hexadecanol + NADP+ + H2O [Matsuyama 1981]
Natural substrates and products in Lodderomyces elongisporus EH15D: n-alkane + NAD(P)H + H+ + O2 -> n-alkanol + NAD(P)+ + H2O [Honeck 1982, Schnuck 1983]
Substrates and products in Lodderomyces elongisporus EH15D: n-hexadecane + NADPH + H+ + O2 -> n-hexadecanol + NADP+ + H2O (NADPH-cyt P-450-reductase) [Honeck 1982, Schnuck 1983]
Substrates and products in Nocardioides sp.: n-alkane + NAD(P)H + H+ + O2 -> n-alkanol + NAD(P)+ + H2O (alkanes above C6) [Hamamura 2001]
Metals and ions in Nocardioides sp.: Fe [Hamamura 2001]
Natural substrates and products in Alcanivorax borkumensis AP1: n-alkane + NAD(P)H + H+ + O2 -> n-alkanol + NAD(P)+ + H2O [van Beilen 2005a]
Natural substrates and products in Mycobacterium tuberculosis H37Rv: n-alkane + NAD(P)H + H+ + O2 -> n-alkanol + NAD(P)+ + H2O [van Beilen 2005a]
Substrates and products in Mycobacterium tuberculosis H37Rv: n-alkane + NAD(P)H + H+ + O2 -> n-alkanol + NAD(P)+ + H2O (oxidizes C10-C16 alkanes) [van Beilen 2005a]
Substrates and products in Geobacillus anatolicus / Geobacillus stearothermophilus: n-alkane + NAD(P)H + H+ + O2 -> n-alkanol + NAD(P)+ + H2O [Meintanis 2006]
Natural substrates and products in Amorphotheca resinae ATCC 22711: n-alkane + NAD(P)H + H+ + O2 -> n-alkanol + NAD(P)+ + H2O [Goswami 1999]
Substrates and products in Nocardioides sp. CF8: n-alkane + NAD(P)H + H+ + O2 -> n-alkanol + NAD(P)+ + H2O (alkanes above C6) [Hamamura 2001]
Substrates and products in Acinetobacter venetianus 6A2: n-alkane + NAD(P)H + H+ + O2 -> n-alkanol + NAD(P)+ + H2O [Throne-Holst 2006]
Substrates and products in Geobacillus thermoleovorans T70: n-hexadecane + NADPH + H+ + O2 -> n-hexadecanol + NADP+ + H2O [Marchant 2006]
Substrates and products in Rhodococcus opacus R7: n-dodecane + 2 reduced rubredoxin + O2 + 2 H+ -> 1-dodecanol + 2 oxidized rubredoxin + H2O [Zampolli 2014]

Enzyme: EC 1.14.15.3: alkane 1-monooxygenase.
Protein in Pseudomonas citronellolis: A0A024A3Z2 [Bravo 2015]
Names used in Pseudomonas citronellolis: AlkB [Bravo 2015]; UAM-Ps1 [Bravo 2015]
Protein in Anoxybacteroides rupiense: studied in [Yusoff 2020]
Names used in Anoxybacteroides rupiense: alkane hydroxylase [Yusoff 2020]
Protein in Geobacillus sp. D4: studied in [Yusoff 2020]
Names used in Geobacillus sp. D4: alkane hydroxylase [Yusoff 2020]
Protein in Geobacillus sp. D7: studied in [Yusoff 2020]
Names used in Geobacillus sp. D7: alkane hydroxylase [Yusoff 2020]
Protein in Canis lupus familiaris: dog [Nithipatikom 2006]
Names used in Canis lupus familiaris: CYP omega-hydroxylase [Nithipatikom 2006]; cytochrome P-450 omega-hydroxylase [Nithipatikom 2006]
Protein in Rhodococcus sp.: alkB2 (Q93DM7), alkB1 (Q93DN3), alkB4 (Q93DN4), alkB3 (Q93DN5) (alkB2 (Q93DM7): alkB2 gene from Rhodococcus NRRL B-16531; strains Q15 and NRRL B-16531, strain NRRL B-16531 (ATCC 15960) formerly Corynebacterium hydrocarboclastus; alkB2 (Q93DM7): alkB2 gene from Rhodococcus Q15; strains Q15 and NRRL B-16531, strain NRRL B-16531 (ATCC 15960) formerly Corynebacterium hydrocarboclastus; alkB1 (Q93DN3): alkB1 gene from Rhodococcus Q15; strains Q15 and NRRL B-16531, strain NRRL B-16531 (ATCC 15960) formerly Corynebacterium hydrocarboclastus; alkB4 (Q93DN4): alkB4 gene from Rhodococcus Q15; strains Q15 and NRRL B-16531, strain NRRL B-16531 (ATCC 15960) formerly Corynebacterium hydrocarboclastus; alkB3 (Q93DN5): alkB3 gene from Rhodococcus Q15; strains Q15 and NRRL B-16531, strain NRRL B-16531 (ATCC 15960) formerly Corynebacterium hydrocarboclastus) [Whyte 2002]; studied in [Tancsics 2015]
Names used in Rhodococcus sp.: three component alkane hydroxylase complex consisting of a particulate nonheme integral membrane alkane monooxygenase (AlkB), soluble rubredoxin (AlkG), and soluble rubredoxin reductase (AlkT), at least four alkane monooxygenase gene homologs alkB1-alkB4 [Whyte 2002]
Protein in Candida maltosa EH15: studied in [Scheller 1996]
Protein in Fusarium oxysporum MT-811: studied in [Nakayama 1996]
Protein in Gordonia sp. TF6: studied in [Fujii 2004]
Protein in Geobacillus thermoleovorans: studied in [Meintanis 2006, Marchant 2006]
Names used in Geobacillus thermoleovorans: alkane hydroxylase [Meintanis 2006]; alkane mono-oxygenase [Marchant 2006]
Protein in Sphingomonas sp. PAMC 26605: A0A1S4NYE0 [Lee 2016]
Names used in Sphingomonas sp. PAMC 26605: CYP153D17 [Lee 2016]
Protein in Pseudomonas fluorescens: 2 isoforms [Smits 2002]
Names used in Pseudomonas fluorescens: Gpo1 [Smits 2002]
Protein in Candida tropicalis / Nicotiana tabacum / Pseudomonas sp. / Zea mays: studied in [Coon 2005]
Names used in Candida tropicalis / Nicotiana tabacum / Pseudomonas sp. / Zea mays: Fatty acid omega-hydroxylase [Coon 2005]
Protein in Amorphotheca resinae: strain ATCC22711 [Goswami 1999]
Protein in Prauserella rugosa: studied in [Smits 2002]
Names used in Prauserella rugosa: Gpo1 [Smits 2002]
Protein in Acinetobacter sp.: studied in [van Beilen 2006]
Names used in Acinetobacter sp.: CYP153A [van Beilen 2006]; hexane hydroxylase [van Beilen 2006]
Protein in Gordonia rubripertincta: ahpG (Q5K1Y2) (fragment) [van Beilen 2006]
Names used in Gordonia rubripertincta: CYP153A [van Beilen 2006]; cytochrome P450 alkane hydroxylase [van Beilen 2006]
Protein in Mycobacterium paraffinicum: ahpG (Q5K1Y1) (fragment; strain ATCC 12670) [van Beilen 2006]
Names used in Mycobacterium paraffinicum: CYP153A [van Beilen 2006]; cytochrome P450 alkane hydroxylase [van Beilen 2006]
Protein in Mycobacteroides abscessus: ahpG (Q5K1Y9) (fragment) [van Beilen 2006]
Names used in Mycobacteroides abscessus: CYP153A [van Beilen 2006]; cytochrome P450 alkane hydroxylase [van Beilen 2006]
Protein in Mycolicibacterium peregrinum: ahpG (Q5K1Z0) (fragment) [van Beilen 2006]
Names used in Mycolicibacterium peregrinum: CYP153A [van Beilen 2006]; cytochrome P450 alkane hydroxylase [van Beilen 2006]
Protein in Mycolicibacterium rhodesiae: ahpG (Q5K1Z2) (fragment) [van Beilen 2006]
Names used in Mycolicibacterium rhodesiae: CYP153A [van Beilen 2006]; cytochrome P450 alkane hydroxylase [van Beilen 2006]
Protein in Mycolicibacterium septicum: ahpG (Q5K1Y6) (fragment) [van Beilen 2006]
Names used in Mycolicibacterium septicum: CYP153A [van Beilen 2006]; cytochrome P450 alkane hydroxylase [van Beilen 2006]
Protein in Oleomonas sagaranensis: ahpG (Q5K1Y7) (fragment) [van Beilen 2006]
Names used in Oleomonas sagaranensis: CYP153A [van Beilen 2006]; cytochrome P450 alkane hydroxylase [van Beilen 2006]
Protein in Rhodococcus erythropolis: ahpG2 (Q5K1Y3) (fragment) [van Beilen 2006]
Names used in Rhodococcus erythropolis: CYP153A [van Beilen 2006]; cytochrome P450 alkane hydroxylase [van Beilen 2006]
Protein in Sphingopyxis macrogoltabida: ahpG3 (Q5F4D3), ahpG2 (Q5F4D6), ahpG1 (Q5F4D9) (ahpG3 (Q5F4D3): fragment CYP153A11; ahpG2 (Q5F4D6): fragment CYP153A8; ahpG1 (Q5F4D9): fragment CYP153A7) [van Beilen 2006]
Names used in Sphingopyxis macrogoltabida: CYP153A [van Beilen 2006]; cytochrome P450 alkane hydroxylase [van Beilen 2006]
Protein in Acinetobacter venetianus: alkMb (Q4ZHQ0), alkMa (Q4ZHQ1) (alkMb (Q4ZHQ0): fragment B; alkMa (Q4ZHQ1): fragment A) [Throne-Holst 2006]
Names used in Acinetobacter venetianus: alkane hydroxylase [Throne-Holst 2006]
Protein in Methylococcus capsulatus: studied in [van Beilen 2005b]
Names used in Methylococcus capsulatus: methane monooxygenase [van Beilen 2005b]
Protein in Methylosinus trichosporium: OB3b [van Beilen 2005b]
Names used in Methylosinus trichosporium: methane monooxygenase [van Beilen 2005b]
Protein in Rhodococcus opacus: A0A059WEN7 [Zampolli 2014]
Names used in Rhodococcus opacus: AlkB [Zampolli 2014]
Protein in Pseudomonas putida GPo1: studied in [Tsai 2017]
Protein in Alcanivorax borkumensis ATCC 700651 / Alcanivorax borkumensis DSM 11573 / Alcanivorax borkumensis NCIMB 13689 / Alcanivorax borkumensis SK2: alkB1 (Q0VKZ3), alkB2 (Q0VTH3) [Kadri 2018]
Protein in Corynebacterium sp. 7E1C: studied in [Cardini 1970]
Protein in Pseudomonas aeruginosa S7B1: studied in [Matsuyama 1981]
Protein in Lodderomyces elongisporus EH15D: studied in [Honeck 1982, Schnuck 1983]
Protein in Nocardioides sp.: studied in [Hamamura 2001]
Protein in Alcanivorax borkumensis AP1: studied in [van Beilen 2005a]; ahpG2 (Q5K133), ahpG1 (Q5K134) [van Beilen 2006]
Protein in Mycobacterium tuberculosis H37Rv: studied in [van Beilen 2005a]
Protein in Geobacillus anatolicus / Geobacillus stearothermophilus: studied in [Meintanis 2006]
Names used in Geobacillus anatolicus / Geobacillus stearothermophilus: alkane hydroxylase [Meintanis 2006]
Protein in Amorphotheca resinae ATCC 22711: strain ATCC22711 [Goswami 1999]
Protein in Nocardioides sp. CF8: studied in [Hamamura 2001]
Protein in Acinetobacter venetianus 6A2: alkMb (Q4ZHQ0), alkMa (Q4ZHQ1) (alkMb (Q4ZHQ0): fragment B; alkMa (Q4ZHQ1): fragment A) [Throne-Holst 2006]
Protein in Geobacillus thermoleovorans T70: studied in [Marchant 2006]
Protein in Rhodococcus opacus R7: A0A059WEN7 [Zampolli 2014]

References:
[Cardini 1970] Cardini, G.; Jurtshuk, P. The enzymatic hydroxylation of n-octane by Corybacterium sp. strain 7E1C (1970), J. Biol. Chem., 245, 2789-2796.
[Matsuyama 1981] Matsuyama, H.; Nakahara, T.; Minoda, Y. A new n-alkane oxidation system from Pseudomonas aeruginosa S7B1 (1981), Agric. Biol. Chem., 45, 9-14.
[Honeck 1982] Honeck, H.; Schunck, W.H.; Riege, P.; Muller, H.G. The cytochrome P-450 alkane monooxygenase system of the yeast Lodderomyces elongisporus: purification and some properties of the NADPH-cytochrome P-450 reductase (1982), Biochem. Biophys. Res. Commun., 106, 1318-1324.
[Schnuck 1983] Schnuck, W.H.; Riege, P.; Honeck, H.; Muller, H.G. Isolierung und Rekonstitution des Alkan-Monooxygenase-Systems der Hefe Lodderomyces elongisporus (1983), Z. Allg. Mikrobiol., 23, 653-660.
[Scheller 1996] Scheller, U.; Zimmer, T.; Kaergel, E.; Schunck, W.H. Characterization of the n-alkane and fatty acid hydroxylating cytochrome P450 forms 52A3 and 52A4 (1996), Arch. Biochem. Biophys., 328, 245-254.
[Nakayama 1996] Nakayama, N.; Takemae, A.; Shoun, H. Cytochrome P450foxy, a catalytically self-sufficient fatty acid hydroxylase of the fungus Fusarium oxysporum (1996), J. Biochem., 119, 435-440.
[Goswami 1999] Goswami, P.; Cooney, J.J. Subcellular location of enzymes involved in oxidation of n-alkane by Cladosporium resinae (1999), Appl. Microbiol. Biotechnol., 51, 860-864.
[Hamamura 2001] Hamamura, N.; Yeager, C.M.; Arp, D.J. Two distinct monooxygenases for alkane oxidation in Nocardioides sp. strain CF8 (2001), Appl. Environ. Microbiol., 67, 4992-4998.
[Whyte 2002] Whyte, L.G.; Smits, T.H.; Labbe, D.; Witholt, B.; Greer, C.W.; van Beilen, J.B. Gene cloning and characterization of multiple alkane hydroxylase systems in Rhodococcus strains Q15 and NRRL B-16531 (2002), Appl. Environ. Microbiol., 68, 5933-5942.
[Fujii 2004] Fujii, T.; Narikawa, T.; Takeda, K.; Kato, J. Biotransformation of various alkanes using the Escherichia coli expressing an alkane hydroxylase system from Gordonia sp. TF6 (2004), Biosci. Biotechnol. Biochem., 68, 2171-2177.
[van Beilen 2005a] van Beilen, J.B.; Smits, T.H.; Roos, F.F.; Brunner, T.; Balada, S.B.; Rothlisberger, M.; Witholt, B. Identification of an amino acid position that determines the substrate range of integral membrane alkane hydroxylases (2005), J. Bacteriol., 187, 85-91.
[Smits 2002] Smits, T.H.; Balada, S.B.; Witholt, B.; van Beilen, J.B. Functional analysis of alkane hydroxylases from gram-negative and gram-positive bacteria (2002), J. Bacteriol., 184, 1733-1742.
[Nithipatikom 2006] Nithipatikom, K.; Endsley, M.P.; Moore, J.M.; Isbell, M.A.; Falck, J.R.; Campbell, W.B.; Gross, G.J. Effects of selective inhibition of cytochrome P-450 w-hydroxylases and ischemic preconditioning in myocardial protection (2006), Am. J. Physiol., 290, H500-H505.
[van Beilen 2006] van Beilen, J.B.; Funhoff, E.G.; van Loon, A.; Just, A.; Kaysser, L.; Bouza, M.; Holtackers, R.; Roethlisberger, M.; Li, Z.; Witholt, B. Cytochrome P450 alkane hydroxylases of the CYP153 family are common in alkane-degrading eubacteria lacking integral membrane alkane hydroxylases (2006), Appl. Environ. Microbiol., 72, 59-65.
[Throne-Holst 2006] Throne-Holst, M.; Markussen, S.; Winnberg, A.; Ellingsen, T.E.; Kotlar, H.K.; Zotchev, S.B. Utilization of n-alkanes by a newly isolated strain of Acinetobacter venetianus: the role of two AlkB-type alkane hydroxylases (2006), Appl. Microbiol. Biotechnol., 72, 353-360.
[Coon 2005] Coon, M.J. Omega oxygenases: Nonheme-iron enzymes and P450 cytochromes (2005), Biochem. Biophys. Res. Commun., 338, 378-385.
[Meintanis 2006] Meintanis, C.; Chalkou, K.I.; Kormas, K.A.; Karagouni, A.D. Biodegradation of crude oil by thermophilic bacteria isolated from a volcano island (2006), Biodegradation, 17, 105-111.
[van Beilen 2005b] van Beilen, J.B.; Funhoff, E.G. Expanding the alkane oxygenase toolbox: new enzymes and applications (2005), Curr. Opin. Biotechnol., 16, 308-314.
[Marchant 2006] Marchant, R.; Sharkey, F.H.; Banat, I.M.; Rahman, T.J.; Perfumo, A. The degradation of n-hexadecane in soil by thermophilic geobacilli (2006), FEMS Microbiol. Ecol., 56, 44-54.
[Zampolli 2014] Zampolli, J.; Collina, E.; Lasagni, M.; Di Gennaro, P. Biodegradation of variable-chain-length n-alkanes in Rhodococcus opacus R7 and the involvement of an alkane hydroxylase system in the metabolism (2014), AMB Express, 4, 73 .
[Bravo 2015] Bravo, A.L.; Sigala, J.C.; Le Borgne, S.; Morales, M. Expression of an alkane monooxygenase (alkB) gene and methyl tert-butyl ether co-metabolic oxidation in Pseudomonas citronellolis (2015), Biotechnol. Lett., 37, 807-814 .
[Lee 2016] Lee, C.; Yu, S.; Lee, J.; Park, S.; Park, H.; Oh, T.; Lee, J. Crystal structure of a putative cytochrome P450 alkane hydroxylase (CYP153D17) from Sphingomonas sp. PAMC 26605 and its conformational substrate binding (2016), Int. J. Mol. Sci., 17, e2067 .
[Tsai 2017] Tsai, Y.F.; Luo, W.I.; Chang, J.L.; Chang, C.W.; Chuang, H.C.; Ramu, R.; Wei, G.T.; Zen, J.M.; Yu, S.S. Electrochemical hydroxylation of C3-C12 n-alkanes by recombinant alkane hydroxylase (AlkB) and rubredoxin-2 (AlkG) from Pseudomonas putida GPo1 (2017), Sci. Rep., 7, 8369 .
[Tancsics 2015] Tancsics, A.; Benedek, T.; Szoboszlay, S.; Veres, P.G.; Farkas, M.; Mathe, I.; Marialigeti, K.; Kukolya, J.; Lanyi, S.; Kriszt, B. The detection and phylogenetic analysis of the alkane 1-monooxygenase gene of members of the genus Rhodococcus (2015), Syst. Appl. Microbiol., 38, 1-7 .
[Yusoff 2020] Yusoff, D.; Rahman, R.; Masomian, M.; Ali, M.; Leow, T. Newly isolated alkane hydroxylase and lipase producing geobacillus and anoxybacillus species involved in crude oil degradation (2020), Catalysts, 10, 851.
[Kadri 2018] Kadri, T.; Rouissi, T.; Magdouli, S.; Brar, S.K.; Hegde, K.; Khiari, Z.; Daghrir, R.; Lauzon, J.M. Production and characterization of novel hydrocarbon degrading enzymes from Alcanivorax borkumensis (2018), Int. J. Biol. Macromol., 112, 230-240.